A lipid-related gene of Drosophila melanogaster (LIPID MAPS Proteome Database).

GO function: alpha,alpha-trehalose-phosphate synthase (UDP-forming) activity (IEA)
GO process: trehalose biosynthetic process (IEA)
GO component: lipid particle (IDA)
Domains: Glyco_trans_20; HAD-like domain; HAD-superfamily hydrolase, subfamily IIB; Trehalose_PPase

This is Tps1, Trehalose-6-phosphate synthase 1 (Drosophila melanogaster).